N-(2-aminoethyl)-5-chloroisoquinoline-8-sulfonamide
Mus musculus, Comparative Toxicogenomics Database, MeSH C058815

N-(2-aminoethyl)-5-chloroisoquinoline-8-sulfonamide results in decreased expression of mRNA:
- Tbx3 (PMID 15255957)
